Pathway figure: Overview of current ABCA7 AD-related evidence from in vitro model systems, in vivo model systems, and human-based studies
Paper: The role of ABCA7 in Alzheimer’s disease: evidence from genomics, transcriptomics and methylomics. Arne De Roeck, et al. Acta Neuropathol. 2019;138(2):201-220. PMC6660495, F4

Caption: Overview of current ABCA7 AD-related evidence from in vitro model systems, in vivo model systems, and human-based studies. A possible pathogenic pathway is shown: alterations on the ABCA7 DNA (transcription) level (orange) can affect cellular homeostasis and functions (red), leading to changes in the brain and potential neurodegenerative disease (purple). The arrow style (ranging from dashed lines to thick full lines) corresponds to the strength of current evidence supporting that connection
